cyanophycinase
KEGG reaction R09722

Equation:
[L-Asp(4-L-Arg)]n+1(n) + H2O <=> [L-Asp(4-L-Arg)]n(n-1) + L-Asp(4-L-Arg)

Compounds:
- H2O (C00001, H2O)
- [L-Asp(4-L-Arg)]n (C19709, H2O(C10H17N5O4)n)
- [L-Asp(4-L-Arg)]n+1 (C19713, C10H19N5O5(C10H17N5O4)n)
- L-Asp(4-L-Arg) (C19843, C10H19N5O5)

Substrate-product pairs:
- [L-Asp(4-L-Arg)]n+1 / L-Asp(4-L-Arg) (RC00064)
- [L-Asp(4-L-Arg)]n / [L-Asp(4-L-Arg)]n+1 (RC00141)

Enzymes:
- cyanophycinase (EC 3.4.15.6)

Orthologs:
- cyanophycinase (cphB, K13282)

Cross-references:
- RHEA: 12848
